RbkR regulon
Sulfolobus acidocaldarius DSM 639, RegPrecise 3

Biological process: Riboflavin biosynthesis
Effector: Flavin mononucleotide
Regulator family: [Other]
Regulator locus tag: Saci_1332
Regulog: RbkR - Sulfolobales
Regulator type: Transcription factor
Size: 6 genes in 2 operons
Method: comparative genomics reconstruction; positions are relative to the first gene's start codon

Regulated operons:
Operon ribT
  Site: ATGAGTATTTACTAAT at -20 (score 5.6)
  ribT (Saci_1045): Predicted riboflavin transporter ribT
Operon ribB-ribE-ribH-arfA-pyrD
  Site: GATAGTACATACGCTT at -45 (score 4.4)
  ribB (Saci_0822): 3,4-dihydroxy-2-butanone 4-phosphate synthase
  ribE (Saci_0821): Riboflavin synthase archaeal (EC 2.5.1.9)
  ribH (Saci_0820): 6,7-dimethyl-8-ribityllumazine synthase (EC 2.5.1.9)
  arfA (Saci_0819): GTP cyclohydrolase III (EC 3.5.4.29)
  pyrD (Saci_0818): Pyrimidine deaminase archaeal predicted (EC 3.5.4.26)
